Pathway: pentose phosphate pathway
Organism: Shewanella oneidensis (strain ATCC 700550 / JCM 31522 / CIP 106686 / LMG 19005 / NCIMB 14063 / MR-1)

Class: Carbohydrate degradation

Sub-pathway: D-ribose 5-phosphate from D-ribulose 5-phosphate (non-oxidative stage)
Step 1 of 1: Ribose-5-phosphate isomerase A, gene rpiA (SO_1150), UniProt Q8EHR7, EC 5.3.1.6
  aldehydo-D-ribose 5-phosphate = D-ribulose 5-phosphate [RHEA:14657]
  Function: Catalyzes the reversible conversion of ribose-5-phosphate to ribulose 5-phosphate.
  Evidence for the pathway: by sequence model

Sub-pathway: D-glyceraldehyde 3-phosphate and beta-D-fructose 6-phosphate from D-ribose 5-phosphate and D-xylulose 5-phosphate (non-oxidative stage)
Step 2 of 3: Transaldolase, gene tal (SO_3546), UniProt Q8EBH2, EC 2.2.1.2
  D-sedoheptulose 7-phosphate + D-glyceraldehyde 3-phosphate = D-erythrose 4-phosphate + beta-D-fructose 6-phosphate [RHEA:17053]
  Location: Cytoplasm
  Evidence for the pathway: by sequence model
